Organism: Homo sapiens
Source: CollecTRI2
Regulator class: transcription cofactor
Content: signed links from curated resources and from text mining of abstracts (ExTRI2); counts in brackets are statements of an increase or a decrease

Activated targets (26):
- ABCB1 (ATP binding cassette subfamily B member 1): ExTRI2 (9 up, 0 down); PMID 14769796, 17441731
- ATR (ATR checkpoint kinase): ExTRI2; PMID 37831098
- BBC3 (BCL2 binding component 3): ExTRI2; PMID 26273641
- BIN1 (bridging integrator 1): ExTRI2; PMID 31815296
- CCDC66 (coiled-coil domain containing 66): ExTRI2; PMID 32187976
- CDH1 (cadherin 1): ExTRI2; PMID 31497206
- CDKN2A (cyclin dependent kinase inhibitor 2A): ExTRI2; PMID 11038348
- CSF1 (colony stimulating factor 1): ExTRI2; PMID 36377508
- EWSR1 (EWS RNA binding protein 1): ExTRI2; PMID 21052545
- FOXM1 (forkhead box M1): ExTRI2 (2 up, 0 down); PMID 35410446
- HMGA1 (high mobility group AT-hook 1): ExTRI2 (3 up, 0 down); PMID 33526059, 34784937
- ID2 (inhibitor of DNA binding 2): ExTRI2; PMID 16740692, 35138904
- IL6 (interleukin 6): ExTRI2 (3 up, 0 down); PMID 30111593
- IRF1 (interferon regulatory factor 1): ExTRI2; PMID 31173852
- MAP3K7 (mitogen-activated protein kinase kinase kinase 7): ExTRI2; PMID 35609127
- MCM2 (minichromosome maintenance complex component 2): ExTRI2; PMID 28460433
- MCM3 (minichromosome maintenance complex component 3): ExTRI2; PMID 28460433
- MMP2 (matrix metallopeptidase 2): ExTRI2 (3 up, 0 down); PMID 37890687
- MYC (MYC proto-oncogene, bHLH transcription factor): ExTRI2 (2 up, 0 down); PMID 37041291, 19029303
- PARP1 (poly(ADP-ribose) polymerase 1): ExTRI2; PMID 12592385
- PLIN2 (perilipin 2): ExTRI2; PMID 37736048
- RELA (RELA proto-oncogene, NF-kB subunit): ExTRI2; PMID 37326773
- TP53 (tumor protein p53): ExTRI2 (3 up, 0 down); PMID 26391949, 26273641
- WRN (WRN RecQ like helicase): ExTRI2 (2 up, 0 down); PMID 15995249
- XAF1 (XIAP associated factor 1): ExTRI2 (2 up, 0 down); PMID 24469107
- YAP1 (Yes1 associated transcriptional regulator): ExTRI2; PMID 38017132

Repressed targets (19):
- CCL5 (C-C motif chemokine ligand 5): ExTRI2; PMID 25371599
- CCND1 (cyclin D1): ExTRI2 (1 up, 1 down); PMID 31072811, 35326688
- CDC25C (cell division cycle 25C): ExTRI2; PMID 35720303
- CDK6 (cyclin dependent kinase 6): ExTRI2 (2 up, 4 down); PMID 30865310, 32705216, 34805798
- CDKN1A (cyclin dependent kinase inhibitor 1A): ExTRI2; PMID 35720303
- CXCL10 (C-X-C motif chemokine ligand 10): ExTRI2; PMID 25371599
- EIF2AK2 (eukaryotic translation initiation factor 2 alpha kinase 2): ExTRI2; PMID 36909617
- FMN1 (formin 1): ExTRI2 (1 up, 1 down); PMID 37095197
- FOXA2 (forkhead box A2): ExTRI2; PMID 9811865
- FOXL2 (forkhead box L2): ExTRI2; PMID 33215742
- GADD45A (growth arrest and DNA damage inducible alpha): ExTRI2; PMID 35720303
- IGF1R (insulin like growth factor 1 receptor): ExTRI2; PMID 37689814
- IL12B (interleukin 12B): ExTRI2; PMID 25371599
- MYT1 (myelin transcription factor 1): ExTRI2; PMID 35720303
- NFAT5 (nuclear factor of activated T cells 5): ExTRI2 (0 up, 2 down); PMID 16173919
- PICALM (phosphatidylinositol binding clathrin assembly protein): ExTRI2; PMID 31648990
- SNAI1 (snail family transcriptional repressor 1): ExTRI2 (1 up, 1 down); PMID 34773477, 31497206
- VIM (vimentin): ExTRI2; PMID 31497206
- WEE1 (WEE1 G2 checkpoint kinase): ExTRI2; PMID 35720303

Targets with no sign in the literature, given a positive sign by the database's default rules (11):
- ALB (albumin): ExTRI2; PMID 37095197
- AR (androgen receptor): ExTRI2; PMID 35590370
- JUND (JunD proto-oncogene, AP-1 transcription factor subunit): ExTRI2; PMID 16680162
- KLF5 (KLF transcription factor 5): ExTRI2; PMID 31116584
- POU5F1 (POU class 5 homeobox 1): ExTRI2; PMID 22162396, 19966271
- SMN1 (survival of motor neuron 1, telomeric): ExTRI2; PMID 30698797, 38214229
- SMN2 (survival of motor neuron 2, centromeric): ExTRI2; PMID 38214229
- SP7 (Sp7 transcription factor): ExTRI2; PMID 17303075
- STAT3 (signal transducer and activator of transcription 3): ExTRI2; PMID 31497206
- STAT6 (signal transducer and activator of transcription 6): ExTRI2; PMID 16914450
- TCF12 (transcription factor 12): ExTRI2; PMID 36377508

Regulator: DHX9 (DExH-box helicase 9)
